mesoderm induction early response protein 3
KEGG ortholog K28171
Symbol: MIER3

Functional classification
* KEGG Orthology (KO) > Brite Hierarchies > Protein families: genetic information processing > Transcription factors
* Transcription factors > Eukaryotic type > Helix-turn-helix > Tryptophan clusters Myb, Myb-like factors

Genes in model organisms
* Homo sapiens (human): MIER3
* Mus musculus (house mouse): Mier3
* Rattus norvegicus (rat): Mier3
* Danio rerio (zebrafish): mier3a, mier3b

Cross-references
* GO: 0003714

References
* Derwish R et al. Differential HDAC1 and 2 Recruitment by Members of the MIER Family. PLoS One 12:e0169338 (2017) doi:10.1371/journal.pone.0169338
* Huang W et al. MIER3 induces epithelial-mesenchymal transition and promotes breast cancer cell aggressiveness via forming a co-repressor complex with HDAC1/HDAC2/Snail. Exp Cell Res 406:112722 (2021) doi:10.1016/j.yexcr.2021.112722
